CellML model, repository ModelEngineering/ExplorerSB: Mathematical Model Of Action Potentials In The Periphery Of The Sinoatrial Node, 2000

Publication: PMID 10899081

This version of the CellML model was created by Alan Garny of Oxford University, it has been unit checked and the model runs in both COR and OpenCell to reproduce the published results. The units have been checked and they are consistent.
ABSTRACT: INTRODUCTION: Cardiac multicellular modeling has traditionally focused on ventricular electromechanics. More recently, models of the atria have started to emerge, and there is much interest in addressing sinoatrial node structure and function. METHODS AND RESULTS: We implemented a variety of one-dimensional sinoatrial models consisting of descriptions of central, transitional, and peripheral sinoatrial node cells, as well as rabbit or human atrial cells. These one-dimensional models were implemented using CMISS on an SGI Origin 2000 supercomputer. Intercellular coupling parameters recorded in experimental studies on sinoatrial node and atrial cell-pairs under-represent the electrotonic interactions that any cardiomyocyte would have in a multidimensional setting. Unsurprisingly, cell-to-cell coupling had to be scaled-up (by a factor of 5) in order to obtain a stable leading pacemaker site in the sinoatrial node center. Further critical parameters include the gradual increase in intercellular coupling from sinoatrial node center to periphery, and the presence of electrotonic interaction with atrial cells. Interestingly, the electrotonic effect of the atrium on sinoatrial node periphery is best described as opposing depolarization, rather than necessarily hyperpolarizing, as often assumed. CONCLUSION: Multicellular one-dimensional models of sinoatrial node and atrium can provide useful insight into the origin and spread of normal cardiac excitation. They require larger than "physiologic" intercellular conductivities in order to make up for a lack of "anatomical" spatial scaling. Multicellular models for more in-depth quantitative studies will require more realistic anatomico-physiologic properties.
Note: There is a second variable which varies between models; version. If version=0 the CellML model behaves like the Zhang et al. 2000 model. If version=1 the CellML model describes a 0D capable, or suitable for single cell modelling, and if version=2 the CellML model describes a 1D capable, or suitable for multicellular modelling. By default the CellML model is setup to describe a central SAN cell (dCell=0) suitable for single cell modelling (version=1).
The original paper reference is cited below.
One-dimensional rabbit sinoatrial node models: benefits and limitations, A. Garny, P. Kohl, P.J. Hunter, M.R. Boyett and D. Noble, 2003, The Journal of Cardiovascular Electrophysiology , 14, S121-S132. PubMed ID: 14760914

Component membrane
  values: Version = 1, dCell = 0, FCellConstant = 1.03093, V = -39.0136 millivolt, R = 8314 millijoule per mole kelvin, T = 310 kelvin, F = 96845 coulomb per mole, CmCentre = 2e-05 microF, CmPeriphery = 6.5e-05 microF
  FCell = {1.07 * (3 * dCell - 0.1) / (3 * (1 + 0.7745 * exp((-(3 * dCell - 2.05)) / 0.295))) if Version = 0; FCellConstant * dCell / (1 + 0.7745 * exp((-(3 * dCell - 2.05)) / 0.295)) if Version = 1; otherwise 1.07 * 29 * dCell / (30 * (1 + 0.7745 * exp((-(29 * dCell - 24.5)) / 1.95)))}
  Cm = CmCentre + FCell * (CmPeriphery - CmCentre)
  d(V)/dtime = (-1) / Cm * (i_Na + i_Ca_L + i_Ca_T + i_to + i_sus + i_K_r + i_K_s + i_f_Na + i_f_K + i_b_Na + i_b_Ca + i_b_K + i_NaCa + i_p + i_Ca_p)
Component sodium_current
  values: g_Na_Centre_Published = 0 microlitre per second, g_Na_Centre_0DCapable = 0 microlitre per second, g_Na_Centre_1DCapable = 0 microlitre per second, g_Na_Periphery_Published = 1.2e-06 microlitre per second, g_Na_Periphery_0DCapable = 1.204e-06 microlitre per second, g_Na_Periphery_1DCapable = 3.7e-07 microlitre per second
  g_Na = {g_Na_Centre_Published + FCell * (g_Na_Periphery_Published - g_Na_Centre_Published) if Version = 0; g_Na_Centre_0DCapable + FCell * (g_Na_Periphery_0DCapable - g_Na_Centre_0DCapable) if Version = 1; otherwise g_Na_Centre_1DCapable + FCell * (g_Na_Periphery_1DCapable - g_Na_Centre_1DCapable)}
  i_Na = g_Na * m^3 * h * Na_o * F^2 / (R * T) * (exp((V - E_Na) * F / (R * T)) - 1) / (exp(V * F / (R * T)) - 1) * V
Component sodium_current_m_gate
  values: m = 0.0923617
  d(m)/dtime = (m_infinity - m) / tau_m
  m_infinity = {(1 / (1 + exp((-V) / 5.46)))^(1 / 3) if Version = 0; otherwise (1 / (1 + exp((-(V + 30.32)) / 5.46)))^(1 / 3)}
  tau_m = {0.0006247 / (0.832 * exp((-0.335) * (V + 56.7)) + 0.627 * exp(0.082 * (V + 65.01))) + 4e-05 if Version = 0; otherwise 0.0006247 / (0.832217 * exp((-0.33566) * (V + 56.7062)) + 0.6274 * exp(0.0823 * (V + 65.0131))) + 4.569e-05}
Component sodium_current_h_gate
  values: h1 = 0.0159054, h2 = 0.0144522
  F_Na = {0.0952 * exp((-0.063) * (V + 34.4)) / (1 + 1.66 * exp((-0.225) * (V + 63.7))) + 0.0869 if Version = 0; otherwise 0.09518 * exp((-0.06306) * (V + 34.4)) / (1 + 1.662 * exp((-0.2251) * (V + 63.7))) + 0.08693}
  h = (1 - F_Na) * h1 + F_Na * h2
  d(h1)/dtime = (h1_infinity - h1) / tau_h1
  d(h2)/dtime = (h2_infinity - h2) / tau_h2
  h1_infinity = 1 / (1 + exp((V + 66.1) / 6.4))
  h2_infinity = h1_infinity
  tau_h1 = 3.717e-06 * exp((-0.2815) * (V + 17.11)) / (1 + 0.003732 * exp((-0.3426) * (V + 37.76))) + 0.0005977
  tau_h2 = 3.186e-08 * exp((-0.6219) * (V + 18.8)) / (1 + 7.189e-05 * exp((-0.6683) * (V + 34.07))) + 0.003556
Component L_type_Ca_channel
  values: g_Ca_L_Centre_Published = 0.0058 microS, g_Ca_L_Centre_0DCapable = 0.0057938 microS, g_Ca_L_Centre_1DCapable = 0.0082 microS, g_Ca_L_Periphery_Published = 0.0659 microS, g_Ca_L_Periphery_0DCapable = 0.0658865 microS, g_Ca_L_Periphery_1DCapable = 0.0659 microS, E_Ca_L = 46.4 millivolt
  g_Ca_L = {g_Ca_L_Centre_Published + FCell * (g_Ca_L_Periphery_Published - g_Ca_L_Centre_Published) if Version = 0; g_Ca_L_Centre_0DCapable + FCell * (g_Ca_L_Periphery_0DCapable - g_Ca_L_Centre_0DCapable) if Version = 1; otherwise g_Ca_L_Centre_1DCapable + FCell * (g_Ca_L_Periphery_1DCapable - g_Ca_L_Centre_1DCapable)}
  i_Ca_L = g_Ca_L * (f_L * d_L + 0.006 / (1 + exp((-(V + 14.1)) / 6))) * (V - E_Ca_L)
Component L_type_Ca_channel_d_gate
  values: d_L = 0.048049
  d(d_L)/dtime = (d_L_infinity - d_L) / tau_d_L
  alpha_d_L = {(-28.38) * (V + 35) / (exp((-(V + 35)) / 2.5) - 1) - 84.9 * V / (exp((-0.208) * V) - 1) if Version = 0; (-28.39) * (V + 35) / (exp((-(V + 35)) / 2.5) - 1) - 84.9 * V / (exp((-0.208) * V) - 1) if Version = 1; otherwise (-28.4) * (V + 35) / (exp((-(V + 35)) / 2.5) - 1) - 84.9 * V / (exp((-0.208) * V) - 1)}
  beta_d_L = {11.43 * (V - 5) / (exp(0.4 * (V - 5)) - 1) if Version = 1; otherwise 11.42 * (V - 5) / (exp(0.4 * (V - 5)) - 1)}
  tau_d_L = 2 / (alpha_d_L + beta_d_L)
  d_L_infinity = {1 / (1 + exp((-(V + 23.1)) / 6)) if Version = 0; 1 / (1 + exp((-(V + 22.3 + 0.8 * FCell)) / 6)) if Version = 1; otherwise 1 / (1 + exp((-(V + 22.2)) / 6))}
Component L_type_Ca_channel_f_gate
  values: f_L = 0.487798
  d(f_L)/dtime = (f_L_infinity - f_L) / tau_f_L
  alpha_f_L = {3.75 * (V + 28) / (exp((V + 28) / 4) - 1) if Version = 1; otherwise 3.12 * (V + 28) / (exp((V + 28) / 4) - 1)}
  beta_f_L = {30 / (1 + exp((-(V + 28)) / 4)) if Version = 1; otherwise 25 / (1 + exp((-(V + 28)) / 4))}
  tau_f_L = {(1.2 - 0.2 * FCell) / (alpha_f_L + beta_f_L) if Version = 1; otherwise 1 / (alpha_f_L + beta_f_L)}
  f_L_infinity = 1 / (1 + exp((V + 45) / 5))
Component T_type_Ca_channel
  values: g_Ca_T_Centre_Published = 0.0043 microS, g_Ca_T_Centre_0DCapable = 0.00427806 microS, g_Ca_T_Centre_1DCapable = 0.0021 microS, g_Ca_T_Periphery_Published = 0.0139 microS, g_Ca_T_Periphery_0DCapable = 0.0138823 microS, g_Ca_T_Periphery_1DCapable = 0.00694 microS, E_Ca_T = 45 millivolt
  g_Ca_T = {g_Ca_T_Centre_Published + FCell * (g_Ca_T_Periphery_Published - g_Ca_T_Centre_Published) if Version = 0; g_Ca_T_Centre_0DCapable + FCell * (g_Ca_T_Periphery_0DCapable - g_Ca_T_Centre_0DCapable) if Version = 1; otherwise g_Ca_T_Centre_1DCapable + FCell * (g_Ca_T_Periphery_1DCapable - g_Ca_T_Centre_1DCapable)}
  i_Ca_T = g_Ca_T * d_T * f_T * (V - E_Ca_T)
Component T_type_Ca_channel_d_gate
  values: d_T = 0.42074
  d(d_T)/dtime = (d_T_infinity - d_T) / tau_d_T
  alpha_d_T = 1068 * exp((V + 26.3) / 30)
  beta_d_T = 1068 * exp((-(V + 26.3)) / 30)
  tau_d_T = 1 / (alpha_d_T + beta_d_T)
  d_T_infinity = 1 / (1 + exp((-(V + 37)) / 6.8))
Component T_type_Ca_channel_f_gate
  values: f_T = 0.0389684
  d(f_T)/dtime = (f_T_infinity - f_T) / tau_f_T
  alpha_f_T = {15.3 * exp((-(V + 71 + 0.7 * FCell)) / 83.3) if Version = 1; otherwise 15.3 * exp((-(V + 71.7)) / 83.3)}
  beta_f_T = {15 * exp((V + 71) / 15.38) if Version = 1; otherwise 15 * exp((V + 71.7) / 15.38)}
  tau_f_T = 1 / (alpha_f_T + beta_f_T)
  f_T_infinity = 1 / (1 + exp((V + 71) / 9))
Component four_AP_sensitive_currents
  values: g_to_Centre_Published = 0.00491 microS, g_to_Centre_0DCapable = 0.004905 microS, g_to_Centre_1DCapable = 0.004905 microS, g_to_Periphery_Published = 0.03649 microS, g_to_Periphery_0DCapable = 0.036495 microS, g_to_Periphery_1DCapable = 0.0365 microS, g_sus_Centre_Published = 6.65e-05 microS, g_sus_Centre_0DCapable = 6.6455e-05 microS, g_sus_Centre_1DCapable = 0.000266 microS, g_sus_Periphery_Published = 0.0114 microS, g_sus_Periphery_0DCapable = 0.0113838 microS, g_sus_Periphery_1DCapable = 0.0114 microS
  g_to = {g_to_Centre_Published + FCell * (g_to_Periphery_Published - g_to_Centre_Published) if Version = 0; g_to_Centre_0DCapable + FCell * (g_to_Periphery_0DCapable - g_to_Centre_0DCapable) if Version = 1; otherwise g_to_Centre_1DCapable + FCell * (g_to_Periphery_1DCapable - g_to_Centre_1DCapable)}
  g_sus = {g_sus_Centre_Published + FCell * (g_sus_Periphery_Published - g_sus_Centre_Published) if Version = 0; g_sus_Centre_0DCapable + FCell * (g_sus_Periphery_0DCapable - g_sus_Centre_0DCapable) if Version = 1; otherwise g_sus_Centre_1DCapable + FCell * (g_sus_Periphery_1DCapable - g_sus_Centre_1DCapable)}
  i_to = g_to * q * r * (V - E_K)
  i_sus = g_sus * r * (V - E_K)
Component four_AP_sensitive_currents_q_gate
  values: q = 0.297605
  d(q)/dtime = (q_infinity - q) / tau_q
  q_infinity = 1 / (1 + exp((V + 59.37) / 13.1))
  tau_q = {0.0101 + 0.06517 / (0.57 * exp((-0.08) * (V + 49))) + 2.4e-05 * exp(0.1 * (V + 50.93)) if Version = 0; 0.001 / 3 * (30.31 + 195.5 / (0.5686 * exp((-0.08161) * (V + 39 + 10 * FCell)) + 0.7174 * exp((0.2719 - 0.1719 * FCell) * 1 * (V + 40.93 + 10 * FCell)))) if Version = 1; otherwise 0.0101 + 0.06517 / (0.5686 * exp((-0.08161) * (V + 39)) + 0.7174 * exp(0.2719 * (V + 40.93)))}
Component four_AP_sensitive_currents_r_gate
  values: r = 0.064403
  d(r)/dtime = (r_infinity - r) / tau_r
  r_infinity = 1 / (1 + exp((-(V - 10.93)) / 19.7))
  tau_r = {0.001 * (2.98 + 15.59 / (1.037 * exp(0.09 * (V + 30.61)) + 0.369 * exp((-0.12) * (V + 23.84)))) if Version = 0; 0.0025 * (1.191 + 7.838 / (1.037 * exp(0.09012 * (V + 30.61)) + 0.369 * exp((-0.119) * (V + 23.84)))) if Version = 1; otherwise 0.001 * (2.98 + 19.59 / (1.037 * exp(0.09012 * (V + 30.61)) + 0.369 * exp((-0.119) * (V + 23.84))))}
Component rapid_delayed_rectifying_potassium_current
  values: g_K_r_Centre_Published = 0.000797 microS, g_K_r_Centre_0DCapable = 0.00079704 microS, g_K_r_Centre_1DCapable = 0.000738 microS, g_K_r_Periphery_Published = 0.016 microS, g_K_r_Periphery_0DCapable = 0.016 microS, g_K_r_Periphery_1DCapable = 0.0208 microS
  g_K_r = {g_K_r_Centre_Published + FCell * (g_K_r_Periphery_Published - g_K_r_Centre_Published) if Version = 0; g_K_r_Centre_0DCapable + FCell * (g_K_r_Periphery_0DCapable - g_K_r_Centre_0DCapable) if Version = 1; otherwise g_K_r_Centre_1DCapable + FCell * (g_K_r_Periphery_1DCapable - g_K_r_Centre_1DCapable)}
  i_K_r = g_K_r * P_a * P_i * (V - E_K)
  P_a = 0.6 * P_af + 0.4 * P_as
Component rapid_delayed_rectifying_potassium_current_P_af_gate
  values: P_af = 0.130342
  d(P_af)/dtime = (P_af_infinity - P_af) / tau_P_af
  P_af_infinity = {1 / (1 + exp((-(V + 14.2)) / 10.6)) if Version != 2; otherwise 1 / (1 + exp((-(V + 13.2)) / 10.6))}
  tau_P_af = {1 / (37.2 * exp((V - 9) / 15.9) + 0.96 * exp((-(V - 9)) / 22.5)) if Version != 2; otherwise 1 / (37.2 * exp((V - 10) / 15.9) + 0.96 * exp((-(V - 10)) / 22.5))}
Component rapid_delayed_rectifying_potassium_current_P_as_gate
  values: P_as = 0.46961
  d(P_as)/dtime = (P_as_infinity - P_as) / tau_P_as
  P_as_infinity = P_af_infinity
  tau_P_as = {1 / (4.2 * exp((V - 9) / 17) + 0.15 * exp((-(V - 9)) / 21.6)) if Version != 2; otherwise 1 / (4.2 * exp((V - 10) / 17) + 0.15 * exp((-(V - 10)) / 21.6))}
Component rapid_delayed_rectifying_potassium_current_P_i_gate
  values: P_i = 0.879934
  tau_P_i = {0.002 if Version = 0; 0.002 if Version = 1; otherwise 0.006}
  d(P_i)/dtime = (P_i_infinity - P_i) / tau_P_i
  P_i_infinity = 1 / (1 + exp((V + 18.6) / 10.1))
Component slow_delayed_rectifying_potassium_current
  values: g_K_s_Centre_Published = 0.000518 microS, g_K_s_Centre_0DCapable = 0.0003445 microS, g_K_s_Centre_1DCapable = 0.000345 microS, g_K_s_Periphery_Published = 0.0104 microS, g_K_s_Periphery_0DCapable = 0.0104 microS, g_K_s_Periphery_1DCapable = 0.0104 microS
  g_K_s = {g_K_s_Centre_Published + FCell * (g_K_s_Periphery_Published - g_K_s_Centre_Published) if Version = 0; g_K_s_Centre_0DCapable + FCell * (g_K_s_Periphery_0DCapable - g_K_s_Centre_0DCapable) if Version = 1; otherwise g_K_s_Centre_1DCapable + FCell * (g_K_s_Periphery_1DCapable - g_K_s_Centre_1DCapable)}
  i_K_s = g_K_s * xs^2 * (V - E_K_s)
Component slow_delayed_rectifying_potassium_current_xs_gate
  values: xs = 0.0822938
  d(xs)/dtime = alpha_xs * (1 - xs) - beta_xs * xs
  alpha_xs = 14 / (1 + exp((-(V - 40)) / 9))
  beta_xs = 1 * exp((-V) / 45)
Component hyperpolarisation_activated_current
  values: g_f_Na_Centre_Published = 0.000548 microS, g_f_Na_Centre_0DCapable = 0.0005465 microS, g_f_Na_Centre_1DCapable = 0.000437 microS, g_f_Na_Periphery_Published = 0.0069 microS, g_f_Na_Periphery_0DCapable = 0.006875 microS, g_f_Na_Periphery_1DCapable = 0.0055 microS, g_f_K_Centre_Published = 0.000548 microS, g_f_K_Centre_0DCapable = 0.0005465 microS, g_f_K_Centre_1DCapable = 0.000437 microS, g_f_K_Periphery_Published = 0.0069 microS, g_f_K_Periphery_0DCapable = 0.006875 microS, g_f_K_Periphery_1DCapable = 0.0055 microS
  g_f_Na = {g_f_Na_Centre_Published + FCell * (g_f_Na_Periphery_Published - g_f_Na_Centre_Published) if Version = 0; g_f_Na_Centre_0DCapable + FCell * (g_f_Na_Periphery_0DCapable - g_f_Na_Centre_0DCapable) if Version = 1; otherwise g_f_Na_Centre_1DCapable + FCell * (g_f_Na_Periphery_1DCapable - g_f_Na_Centre_1DCapable)}
  i_f_Na = {g_f_Na * y * (V - E_Na) if Version != 2; otherwise g_f_Na * y * (V - 77.6)}
  g_f_K = {g_f_K_Centre_Published + FCell * (g_f_K_Periphery_Published - g_f_K_Centre_Published) if Version = 0; g_f_K_Centre_0DCapable + FCell * (g_f_K_Periphery_0DCapable - g_f_K_Centre_0DCapable) if Version = 1; otherwise g_f_K_Centre_1DCapable + FCell * (g_f_K_Periphery_1DCapable - g_f_K_Centre_1DCapable)}
  i_f_K = {g_f_K * y * (V - E_K) if Version != 2; otherwise g_f_K * y * (V + 102)}
Component hyperpolarisation_activated_current_y_gate
  values: y = 0.0388929
  d(y)/dtime = alpha_y * (1 - y) - beta_y * y
  alpha_y = {1 * exp((-(V + 78.91)) / 26.62) if Version = 0; otherwise 1 * exp((-(V + 78.91)) / 26.63)}
  beta_y = 1 * exp((V + 75.13) / 21.25)
Component sodium_background_current
  values: g_b_Na_Centre_Published = 5.8e-05 microS, g_b_Na_Centre_0DCapable = 5.81818e-05 microS, g_b_Na_Centre_1DCapable = 5.8e-05 microS, g_b_Na_Periphery_Published = 0.000189 microS, g_b_Na_Periphery_0DCapable = 0.0001888 microS, g_b_Na_Periphery_1DCapable = 0.000189 microS
  g_b_Na = {g_b_Na_Centre_Published + FCell * (g_b_Na_Periphery_Published - g_b_Na_Centre_Published) if Version = 0; g_b_Na_Centre_0DCapable + FCell * (g_b_Na_Periphery_0DCapable - g_b_Na_Centre_0DCapable) if Version = 1; otherwise g_b_Na_Centre_1DCapable + FCell * (g_b_Na_Periphery_1DCapable - g_b_Na_Centre_1DCapable)}
  i_b_Na = g_b_Na * (V - E_Na)
Component potassium_background_current
  values: g_b_K_Centre_Published = 2.52e-05 microS, g_b_K_Centre_0DCapable = 2.52364e-05 microS, g_b_K_Centre_1DCapable = 2.52e-05 microS, g_b_K_Periphery_Published = 8.19e-05 microS, g_b_K_Periphery_0DCapable = 8.1892e-05 microS, g_b_K_Periphery_1DCapable = 8.19e-05 microS
  g_b_K = {g_b_K_Centre_Published + FCell * (g_b_K_Periphery_Published - g_b_K_Centre_Published) if Version = 0; g_b_K_Centre_0DCapable + FCell * (g_b_K_Periphery_0DCapable - g_b_K_Centre_0DCapable) if Version = 1; otherwise g_b_K_Centre_1DCapable + FCell * (g_b_K_Periphery_1DCapable - g_b_K_Centre_1DCapable)}
  i_b_K = g_b_K * (V - E_K)
Component calcium_background_current
  values: g_b_Ca_Centre_Published = 1.32e-05 microS, g_b_Ca_Centre_0DCapable = 1.3236e-05 microS, g_b_Ca_Centre_1DCapable = 1.323e-05 microS, g_b_Ca_Periphery_Published = 4.3e-05 microS, g_b_Ca_Periphery_0DCapable = 4.2952e-05 microS, g_b_Ca_Periphery_1DCapable = 4.29e-05 microS
  g_b_Ca = {g_b_Ca_Centre_Published + FCell * (g_b_Ca_Periphery_Published - g_b_Ca_Centre_Published) if Version = 0; g_b_Ca_Centre_0DCapable + FCell * (g_b_Ca_Periphery_0DCapable - g_b_Ca_Centre_0DCapable) if Version = 1; otherwise g_b_Ca_Centre_1DCapable + FCell * (g_b_Ca_Periphery_1DCapable - g_b_Ca_Centre_1DCapable)}
  i_b_Ca = g_b_Ca * (V - E_Ca)
Component sodium_calcium_exchanger
  values: k_NaCa_Centre_Published = 2.7e-06 nanoA, k_NaCa_Centre_0DCapable = 2.7229e-06 nanoA, k_NaCa_Centre_1DCapable = 2.8e-06 nanoA, k_NaCa_Periphery_Published = 8.8e-06 nanoA, k_NaCa_Periphery_0DCapable = 8.83584e-06 nanoA, k_NaCa_Periphery_1DCapable = 8.8e-06 nanoA, d_NaCa = 0.0001, gamma_NaCa = 0.5
  k_NaCa = {k_NaCa_Centre_Published + FCell * (k_NaCa_Periphery_Published - k_NaCa_Centre_Published) if Version = 0; k_NaCa_Centre_0DCapable + FCell * (k_NaCa_Periphery_0DCapable - k_NaCa_Centre_0DCapable) if Version = 1; otherwise k_NaCa_Centre_1DCapable + FCell * (k_NaCa_Periphery_1DCapable - k_NaCa_Centre_1DCapable)}
  i_NaCa = {k_NaCa * (Na_i^3 * Ca_o * exp(0.03743 * V * gamma_NaCa) - Na_o^3 * Ca_i * exp(0.0374 * V * (gamma_NaCa - 1))) / (1 + d_NaCa * (Ca_i * Na_o^3 + Ca_o * Na_i^3)) if Version = 0; otherwise k_NaCa * (Na_i^3 * Ca_o * exp(0.03743 * V * gamma_NaCa) - Na_o^3 * Ca_i * exp(0.03743 * V * (gamma_NaCa - 1))) / (1 + d_NaCa * (Ca_i * Na_o^3 + Ca_o * Na_i^3))}
Component sodium_potassium_pump
  values: K_m_Na = 5.64 millimolar, K_m_K = 0.621 millimolar, i_p_max_Centre_Published = 0.0478 nanoA, i_p_max_Centre_0DCapable = 0.0478254 nanoA, i_p_max_Centre_1DCapable = 0.0478 nanoA, i_p_max_Periphery_Published = 0.16 nanoA, i_p_max_Periphery_0DCapable = 0.155194 nanoA, i_p_max_Periphery_1DCapable = 0.16 nanoA
  i_p_max = {i_p_max_Centre_Published + FCell * (i_p_max_Periphery_Published - i_p_max_Centre_Published) if Version = 0; i_p_max_Centre_0DCapable + FCell * (i_p_max_Periphery_0DCapable - i_p_max_Centre_0DCapable) if Version = 1; otherwise i_p_max_Centre_1DCapable + FCell * (i_p_max_Periphery_1DCapable - i_p_max_Centre_1DCapable)}
  i_p = i_p_max * (Na_i / (K_m_Na + Na_i))^3 * (K_o / (K_m_K + K_o))^2 * 1.6 / (1.5 + exp((-(V + 60)) / 40))
Component persistent_calcium_current
  values: i_Ca_p_max_Centre_Published = 0 nanoA, i_Ca_p_max_Centre_0DCapable = 0 nanoA, i_Ca_p_max_Centre_1DCapable = 0.0042 nanoA, i_Ca_p_max_Periphery_Published = 0 nanoA, i_Ca_p_max_Periphery_0DCapable = 0 nanoA, i_Ca_p_max_Periphery_1DCapable = 0.03339 nanoA
  i_Ca_p_max = {i_Ca_p_max_Centre_Published + FCell * (i_Ca_p_max_Periphery_Published - i_Ca_p_max_Centre_Published) if Version = 0; i_Ca_p_max_Centre_0DCapable + FCell * (i_Ca_p_max_Periphery_0DCapable - i_Ca_p_max_Centre_0DCapable) if Version = 1; otherwise i_Ca_p_max_Centre_1DCapable + FCell * (i_Ca_p_max_Periphery_1DCapable - i_Ca_p_max_Centre_1DCapable)}
  i_Ca_p = i_Ca_p_max * Ca_i / (Ca_i + 0.0004)
Component ionic_concentrations
  values: Na_i = 8 millimolar, Na_o = 140 millimolar, Ca_i = 0.0001 millimolar, Ca_o = 2 millimolar, K_i = 140 millimolar, K_o = 5.4 millimolar
Component reversal_and_equilibrium_potentials
  E_Na = R * T / F * ln(Na_o / Na_i)
  E_K = R * T / F * ln(K_o / K_i)
  E_Ca = R * T / (2 * F) * ln(Ca_o / Ca_i)
  E_K_s = {R * T / F * ln((K_o + 0.12 * Na_o) / (K_i + 0.12 * Na_i)) if Version = 0; otherwise R * T / F * ln((K_o + 0.03 * Na_o) / (K_i + 0.03 * Na_i))}